Organism: Homo sapiens
Source: DisGeNet, disease

Members (17):
APP, AVP, CSF2, GNAI1, GNAI3, GRP, HRH3, IL1A, IL2, IL6, NGF, PDYN, POMC, PREP, SIGMAR1, TAC1, TRH

Category: Amnesia